L-proline biosynthesis in Brucella suis (strain ATCC 23445 / NCTC 10510)

Class: Amino-acid biosynthesis

Sub-pathway: L-glutamate 5-semialdehyde from L-glutamate
Step 1 of 2: Glutamate 5-kinase, gene proB (BSUIS_B1322), UniProt A9WWW8, EC 2.7.2.11
  L-glutamate + ATP = L-glutamyl 5-phosphate + ADP [RHEA:14877]
  Location: Cytoplasm
  Evidence for the pathway: by sequence model
Step 2 of 2: Gamma-glutamyl phosphate reductase, gene proA (BSUIS_B1321), UniProt A9WWW7, EC 1.2.1.41
  L-glutamate 5-semialdehyde + phosphate + NADP(+) = L-glutamyl 5-phosphate + NADPH + H(+) [RHEA:19541]
  Location: Cytoplasm
  Evidence for the pathway: by sequence model
